MNXR120738: reaction in the MetaNetX namespace

Reaction: N-acetylphosphinothricyl-L-alanyl-L-leucine + H(+) + H2O = acetate + Phosalacine
Mass and charge balanced.
EC numbers: 3.1.1

The same reaction in each source database:
- MetaCyc RXN-17198: N-acetylphosphinothricyl-L-alanyl-L-leucine + H2O => phosalacine + acetate
- ModelSEED rxn41828: H2O + N-acetylphosphinothricyl-L-alanyl-L-leucine = Acetate + 4-(hydroxymethylphosphinyl)-L-2-aminobutanoyl-L-alanyl-L-leucine
